Activation, Glutamate-gated chloride channel
Key event 760, AOP-Wiki

Level of organisation: Molecular
Component: process chloride channel activity (GO:0005254), object glutamate-gated chloride channel (fruit fly) (PR:Q94900), action increased
Downstream events: Increased, Chloride conductance

Part of:
- Glutamate-gated chloride channel activation leading to acute mortality (AOP 113, as molecular initiating event)